Reaction: H2O + Estrone-3-beta-D-glucose <-> beta-D-Glucose + Estrone (SABIO-RK)

Homo sapiens: beta-glucosidase (EC 3.2.1.21), GBA3 (Q9H227). Source: Purification and characterization of a cytosolic broad specificity beta-glucosidase from human liver (PMID 6796580).
  Estrone-3-beta-D-glucose + H2O => beta-D-Glucose + Estrone; tissue liver; inhibited by D-Gluconoylhydrazide; rate law Noncompetitive inhibition; pH 5.5, 37 °C; Ki(D-Gluconoylhydrazide) 0.00875 M, concentration(unknown compound) 0.12 to 0.54 mg/ml